Complex: PPARG-STAT3 complex
Species: Homo sapiens
Database: CORUM
Description: The PPARG agonist 15-d-PGJ2 enhances interaction between PPARG and IL-6-activated STAT3, whereas the PPARG agonist troglitazone inhibits the formation of the complex.
Functions: nucleus
Drugs: Using coimmunoprecipitation experiments in KAS6/1 cells, it was shown that troglitazone inhibits the formation of the PPARG-STAT3 complex (PMID: 14975242).
Cell line: KAS6/1 cells
Purification: coimmunoprecipitation
Reference: PMID 14975242

Subunits (2):
- PPARG (peroxisome proliferator activated receptor gamma): Peroxisome proliferator-activated receptor gamma
- STAT3 (signal transducer and activator of transcription 3): Signal transducer and activator of transcription 3
